MNXR155295: cold Lipid A periplasm transport via vector periplasm to extracellular

Reaction: Cold adapted KDO 2 lipid A = Periplasmic lipid A binding protein + Cold adapted KDO(2)-lipid (A)
Not balanced or not checked.
Compounds:
- Cold adapted KDO 2 lipid A (MNXM1093285; biggM:lipa_cold_LptA)
- Periplasmic lipid A binding protein (MNXM148424; biggM:LptA)
- Cold adapted KDO(2)-lipid (A) (MNXM738728; biggM:lipa_cold), C114H204N2O39P2, charge -4, SMILES CCCCCCC=CCCCCCCCC(=O)OC(CCCCCCCCCCC)CC(=O)NC1C(OCC2OC(OP(=O)([O-])O)C(NC(=O)CC(O)CCCCCCCCCCC)C(OC(=O)CC(O)CCCCCCCCCCC)C2O)OC(COC2(C(=O)[O-])CC(OC3(C(=O)[O-])CC(O)C(O)C(C(O)CO)O3)C(O)C(C(O)CO)O2)C(OP(=O)([O-])O)C1OC(=O)CC(CCCCCCCCCCC)OC(=O)CCCCCCCCCCCCC

The same reaction in each source database:
- BiGG CLIPAt1ex (cold Lipid A periplasm transport via vector periplasm to extracellular): Cold adapted KDO 2  lipid  A  C114H202N2O39P2 = Cold adapted KDO(2)-lipid (A) + Periplasmic lipid A binding protein
